Pathway: pyruvate fermentation to lactate
Organism: Streptococcus pyogenes serotype M12 (strain MGAS9429)

Class: Fermentation

Sub-pathway: (S)-lactate from pyruvate
Step 1 of 1: L-lactate dehydrogenase, gene ldh (MGAS9429_Spy0991), UniProt Q1JLP1, EC 1.1.1.27
  (S)-lactate + NAD(+) = pyruvate + NADH + H(+) [RHEA:23444]
  Regulation: Allosterically activated by fructose 1,6-bisphosphate (FBP).
  Location: Cytoplasm
  Function: Catalyzes the conversion of lactate to pyruvate.
  Evidence for the pathway: by sequence model
